# NR1I3, nuclear receptor subfamily 1, group I, member 3 (Macaca mulatta)

Lipid-related gene in the LIPID MAPS Proteome Database (LMP014429). Gene ID 574249. UniProt Q8MIM3.

Synonyms: CAR;
Alternate names: nuclear receptor subfamily 1 group I member 3; constitutive androstane receptor;
Map Location: chromosome:1
Function: Binds and transactivates the retinoic acid response elements that control expression of the retinoic acid receptor beta 2 and alcohol dehydrogenase 3 genes. Transactivates both the phenobarbital responsive element module of the human CYP2B6 gene and the CYP3A4 xenobiotic response element (By similarity).
Ptm: Phosphorylated at Thr-38 by PKC, dephosphorylation of Thr-38 is required for nuclear translocation and activation.
Similarity: Belongs to the nuclear hormone receptor family. NR1 subfamily.
Similarity: Contains 1 nuclear receptor DNA-binding domain.
Subcellular Location: Nucleus {ECO:0000255 PROSITE- ProRule:PRU00407}. Cytoplasm Cytoplasm, cytoskeleton Note=Recruited to the cytoplasm by DNAJC7.
Subunit: Heterodimer of NR1I3 and RXR. Interacts with PSMC4. Interacts with ECT2. Directly interacts with DNAJC7; this complex may also include HSP90 (By similarity).
GO function: RNA polymerase II regulatory region sequence-specific DNA binding (IEA); RNA polymerase II transcription regulatory region sequence-specific DNA binding transcription factor activity involved in positive regulation of transcription (IEA); steroid hormone receptor activity (IEA); thyroid hormone receptor activity (IEA); zinc ion binding (IEA)
GO process: negative regulation of transcription, DNA-templated (IEA)
GO component: cytoplasm (ISS); cytoskeleton (IEA); cytosol (IEA); nucleus (ISS)
Domains: Nuclear hormone receptor, ligand-binding; Nuclear hormone receptor, ligand-binding, core; Steroid hormone receptor; Thyroid hormone receptor; Zinc finger, NHR/GATA-type; Zinc finger, nuclear hormone receptor-type